# PLD5
Organism: Homo sapiens
Identifier: Q8N7P1
Protein name: Inactive phospholipase D5

Regulation collected from pathway and interaction resources:
AR (Androgen receptor) regulates transcription of PLD5 [HTRIdb; PMID 20610535]

Intercellular roles and location: cell surface, transmembrane, transmembrane predicted